Variant: GSS deficiency
KEGG variant 2937v1, Homo sapiens
Type: Loss of function
Gene: GSS  glutathione synthetase

[Variations]
* mutations; OmimVar: 601002

[Networks]
* Glutathione biosynthesis (nt06026)
* Ferroptosis (nt06525)

[Diseases]
* Anemia due to disorders of glutathione metabolism (H00668)
* Glutathione synthetase deficiency (H02312)

[References]
* Shi ZZ et al. Mutations in the glutathione synthetase gene cause 5-oxoprolinuria. Nat Genet 14:361-5 (1996) PMID:8896573
* Xia H et al. A case of severe glutathione synthetase deficiency with novel GSS mutations. Braz J Med Biol Res 51:e6853 (2018) doi:10.1590/1414-431X20176853
